Reaction: H2O + 4-Hydroxybenzoyl-(3'-dephospho)-CoA <-> 4-Hydroxybenzoate + 3'-Dephospho-CoA (SABIO-RK)

Pseudomonas reinekei: 4-hydroxybenzoyl-CoA thioesterase (EC 3.1.2.23), P56653. Source: Kinetic, Raman, NMR, and site-directed mutagenesis studies of the Pseudomonas sp. strain CBS3 4-hydroxybenzoyl-CoA thioesterase active site (PMID 12220180).
  - 4-Hydroxybenzoyl-(3'-dephospho)-CoA + H2O => 4-Hydroxybenzoate + 3'-Dephospho-CoA; rate law Michaelis-Menten; recombinant; pH 7.5, 25 °C; Km(4-Hydroxybenzoyl-(3'-dephospho)-CoA) 1.9e-05 ± 1e-06 M, concentration(4-Hydroxybenzoyl-(3'-dephospho)-CoA) 8e-06 to 0.00019 M, kcat 19 s^-1
  - 4-Hydroxybenzoyl-(3'-dephospho)-CoA + H2O => 4-Hydroxybenzoate + 3'-Dephospho-CoA